Regulon: NagQ regulon
Species: Chromobacterium violaceum ATCC 12472
Database: RegPrecise 3
Biological process: N-acetylglucosamine utilization
Effector: N-acetylglucosamine
Regulator family: GntR/Others
Regulator locus tag: CV0555
Regulog: NagQ - Various betaproteobacteria
Regulator type: Transcription factor
Regulation mode: repressor
Size: 18 genes in 9 operons
Method: comparative genomics reconstruction; positions are relative to the first gene's start codon

Regulated operons:
- cdxA. Site: AATACCACTTCAATACAA at -63 (score -1.6). Genes: cdxA (CV3316): Chitodextrinase precursor (EC 3.2.1.14).
- cga. Site: CGGCATTTATTTGGTATA at -94 (score 4.8). Genes: cga (CV3490): Glucoamylase (EC 3.2.1.3).
- chiC. Site: GATACCAATGTAATACCA at -98 (score -1.6). Genes: chiC (CV4240): Chitinase (EC 3.2.1.14).
- chiA. Site: TGGTTCCATAGTGGTATT at -54 (score 4.7). Genes: chiA (CV1897): Chitinase (EC 3.2.1.14).
- nagQ-nagA-nagB2-ptsI-nagE. Sites: TGGTATTGACGTGGTATT at -137 (score 5.7); TGGTATTAATGTGGTATT at -126 (score 6). Genes: nagQ (CV0555): Transcriptional regulator of N-Acetylglucosamine utilization, GntR family; nagA (CV0556): N-acetylglucosamine-6-phosphate deacetylase (EC 3.5.1.25); nagB2 (CV0557): Glucosamine-6-phosphate deaminase [isomerizing], alternative (EC 3.5.99.6); ptsI (CV0558): PTS system, glucose-specific IIA component (EC 2.7.1.69) / Phosphocarrier protein of PTS system / Phosphoenolpyruvate-protein phosphotransferase of PTS system (EC 2.7.3.9); nagE (CV0559): PTS system, N-acetylglucosamine-specific IIA component (EC 2.7.1.69) / PTS system, N-acetylglucosamine-specific IIB component (EC 2.7.1.69) / PTS system, N-acetylglucosamine-specific IIC component (EC 2.7.1.69).
- cbp21. Site: TATACCAAATAAATGCCG at -262 (score -0.9). Genes: cbp21 (CV3489): Chitin binding protein.
- hex. Site: AATACCAATTAAATACCA at -100 (score -1.1). Genes: hex (CV1493): Beta-hexosaminidase (EC 3.2.1.52).
- chi. Sites: AATACCAATCAAATACCA at -43 (score -1.4); AATACCAATTGAACGTCA at -32 (score -1). Genes: chi (CV2935): Chitinase (EC 3.2.1.14).
- ybfM-CV0262-CV0261-CV0260-nagZ-hex2. Sites: CATACCAATTGAAGACCA at -88 (score -0.8); AAGACCAATATAAGACCA at -77 (score 0.1). Genes: ybfM (CV0263): N-acetylglucosamine-regulated outer membrane porin; CV0262: N-Acetyl-D-glucosamine ABC transport system, sugar-binding protein; CV0261: N-Acetyl-D-glucosamine-related ABC transport system, permease protein 1; CV0260: N-Acetyl-D-glucosamine ABC transport system, permease protein 2; nagZ (CV0259): Beta N-acetyl-glucosaminidase (EC 3.2.1.52); hex2 (CV0258): N-Acetyl-D-glucosamine ABC transport system ATP-binding protein.
